Enzyme: lutein isomerase
EC 5.3.3.22
Class: Isomerases > Intramolecular oxidoreductases > Transposing C=C bonds
Systematic name: lutein Delta4-Delta5-isomerase
Also called: RPE65 (gene name); meso-zeaxanthin isomerase

Reaction:
  lutein = meso-zeaxanthin

Reactions in KEGG:
  Lutein <=> meso-Zeaxanthin (R12003)

Substrates:
  lutein

Products:
  meso-zeaxanthin

Comment:
  The enzyme is found in the retinal pigment epithelium (RPE) of vertebrates. It also has the activity of EC 3.1.1.64, retinoid isomerohydrolase.

Orthologs:
  retinoid isomerohydrolase / lutein isomerase (RPE65, K11158): human RPE65

History:
  EC 5.3.3.22 created 2018

References:
  Shyam R et al. RPE65 has an additional function as the lutein to meso-zeaxanthin isomerase in the vertebrate eye. Proc Natl Acad Sci U S A 114:10882-10887 (2017) PMID:28874556
